Relations of Homo sapiens GRAMD2B in Comparative Toxicogenomics Database, through Pathway Commons
Pathway Commons computed the links between genes from records about chemicals. Many just mean that two genes share a chemical or a treatment in the cited papers.

GRAMD2B has its expression controlled by INS [PMID 28628672]; NOG [PMID 27188386]; PPARG [PMID 16197558].
GRAMD2B is affected by (-)-epigallocatechin 3-gallate [PMID 22079256]; 1,1,1-Trichloro-2-(o-chlorophenyl)-2-(p-chlorophenyl)ethane [PMID 18204070]; 17beta-estradiol [PMID 20106945]; 2-palmitoylglycerol [PMID 37199045]; 3-isobutyl-1-methyl-7H-xanthine [PMID 28628672]; Arsenic Trioxide [PMID 15070760]; Copper [PMID 24690739]; Vincristine [PMID 23649840]; acrolein [PMID 32699268]; aflatoxin B1 [PMID 20106945, 27153756]; alpha-pinene [PMID 32699268]; aristolochic acid A [PMID 33212167]; benzo[a]pyrene [PMID 27901495, 32234424]; benzo[a]pyrene diol epoxide I [PMID 19150397]; bisphenol A [PMID 29275510, 30816183, 31601247, 34947998]; bisphenol F [PMID 28628672]; caffeine [PMID 35688186]; ciglitazone [PMID 16197558]; cyclosporin A [PMID 20106945]; dexamethasone [PMID 28628672]; disodium selenite [PMID 18175754]; disulfiram [PMID 24690739]; dorsomorphin [PMID 27188386]; doxorubicin [PMID 29803840]; entinostat [PMID 27188386].
GRAMD2B is affected by formaldehyde [PMID 20655997]; indometacin [PMID 28628672]; lithium chloride [PMID 23527032]; methylarsonous acid [PMID 24625837]; ozone [PMID 32699268]; paracetamol [PMID 29067470]; phenylmercury acetate [PMID 26272509, 27188386]; potassium chromate [PMID 22079256]; propanal [PMID 26079696]; sodium arsenite [PMID 28589171]; sulforaphane [PMID 31838189]; sunitinib [PMID 31533062]; temozolomide [PMID 31758290]; trichostatin A [PMID 24935251]; urethane [PMID 28818685]; valproic acid [PMID 23179753, 24383497, 27188386, 29154799]; volatile organic compound [PMID 32699268]; vorinostat [PMID 27188386].